Diphenhydramine
Homo sapiens, Comparative Toxicogenomics Database, MeSH D004155

Diphenhydramine results in decreased expression of mRNA:
- BMP6, CXCL8, EREG, IL1B, IL24, PTGS2, SLC7A11 (PMID 32816093)

Diphenhydramine results in increased expression of mRNA:
- IL1B (PMID 28138970)
- SLPI (PMID 32816093)

Diphenhydramine results in decreased activity of protein:
- BCHE (PMID 236606)

Diphenhydramine results in decreased susceptibility to protein:
- CXCL8 (PMID 7522859)

Diphenhydramine results in increased activity of:
- MAPK8 (PMID 17390763)

Interactions in context:
- Protons affects the reaction [Diphenhydramine results in decreased activity of BCHE protein] (PMID 236606)
- Diphenhydramine inhibits the reaction [Histamine results in increased expression of CXCL8 mRNA] (PMID 9609743)
- Diphenhydramine inhibits the reaction [Histamine results in increased expression of CXCL8 protein] (PMID 11336536, 9609743)
- HRH1 protein promotes the reaction [Diphenhydramine results in decreased susceptibility to CXCL8 protein] (PMID 7522859)
- Diphenhydramine inhibits the reaction [Histamine results in increased expression of F3] (PMID 16009787)
- Diphenhydramine binds to and results in decreased activity of HRH1 protein (PMID 2419744, 2461127, 9609743)
- Diphenhydramine binds to and results in increased activity of HRH1 protein (PMID 1912125)
- Diphenhydramine inhibits the reaction [Pyrilamine binds to HRH1 protein] (PMID 1912125, 2419744)
- Diphenhydramine inhibits the reaction [Histamine results in increased expression of IL6 protein] (PMID 11336536)
- [Diphenhydramine co-treated with PK 11195] binds to and results in increased activity of NR1I3 protein alternative form (PMID 20869355)
- Diphenhydramine inhibits the reaction [Histamine results in increased expression of PLA2G4A mRNA] (PMID 9609743)
- Diphenhydramine inhibits the reaction [SLC22A1 protein results in increased transport of 1-Methyl-4-phenylpyridinium] (PMID 16263091)
- Diphenhydramine inhibits the reaction [SLC22A2 protein results in increased transport of 1-Methyl-4-phenylpyridinium] (PMID 16263091)
- Diphenhydramine inhibits the reaction [SLC22A2 protein results in increased uptake of 4-(4-dimethylaminostyryl)-1-methylpyridinium] (PMID 21599003)
- Diphenhydramine inhibits the reaction [SLC22A3 protein results in increased transport of 1-Methyl-4-phenylpyridinium] (PMID 16263091)

Effects on cell and tissue processes:
- Diphenhydramine results in increased apoptotic process, in Melanocytes, Cell Line, Tumor (PMID 16569656)
- Diphenhydramine results in increased apoptotic process, in T-Lymphocytes, Cell Line, Tumor (PMID 15301427)
- Diphenhydramine results in increased apoptotic process, in Jurkat Cells (PMID 15301427)
- Diphenhydramine results in increased apoptotic process, in Eosinophils (PMID 17390763)
- [Diphenhydramine results in increased apoptotic process] which results in increased activity of MAPK8, in Eosinophils (PMID 17390763)
- Diphenhydramine results in decreased cell population proliferation, in Leukocytes, Mononuclear (PMID 15301427)
- [Diphenhydramine binds to and results in decreased activity of HRH1 protein] inhibits the reaction [Morphine results in increased vasodilation], in Veins (PMID 8941028)
